Increased, latency period leads to Increased, Adenomas/carcinomas (mammary)
Key event relationship 1117, AOP-Wiki
Upstream event: Increased, latency period
Downstream event: Increased, Adenomas/carcinomas (mammary)

Part of:
- GnRH pulse disruption leading to mammary adenomas and carcinomas in the SD rat. (AOP 168)
- Anti-dopaminergic activity leading to mammary adenomas and carcinomas in the SD rat (AOP 170)